Flavonoids on the expression of MMP and ADAMTS in osteoarthritis
Flavonoids: Broad Spectrum Agents on Chronic Inflammation. Hyun Lim, et al. Biomol Ther (Seoul). 2019 May;27(3):241-253. PMC6513185, Fig. 2

Effects of flavonoids on the expression of MMP and ADAMTS in osteoarthritis. MMP and ADAMTS are enzymes that play crucial roles in ECM degradation in osteoarthritis progression. Flavonoids such as apigenin and 2′,3′,5,7-tetrahydroxyflavone inhibit MMP-13 expression via c-Fos/AP-1 and JAK2/STAT1/2 pathway in IL-1β-treated chondrocyte cell line. In animal OA model, flavonoids such as silibinin, chrysin, baicalin, and wogonin show protective effects by downregulation of ADAMTS-4 and/or -5 expression through PI3K/Akt, NF-κB and/or Nrf2 signaling pathways. IL-1R, IL-1 receptor; IL-6R, IL-6 receptor.

Text mining of the figure suggests these Homo sapiens genes: JAK2, STAT1, STAT2
